Terpenoid backbone biosynthesis in Corynebacterium striatum
Subsystem of iCstrKCNa01FB23 (BioModels MODEL2304270005), a genome-scale metabolic model of Corynebacterium striatum. It holds 13 reactions and 14 genes.

1. 1-hydroxy-2-methyl-2-(E)-butenyl 4-diphosphate reductase (dmpp) (DMPPS), EC 1.17.1.2
   1-hydroxy-2-methyl-2-(E)-butenyl 4-diphosphate + NADH => Dimethylallyl diphosphate + H2O + NAD+  (cytosol)
   Genes: WP_086891322 or WP_086891673

2. Dimethylallyltranstransferase (DMATT), EC 2.5.1.1
   Dimethylallyl diphosphate + Isopentenyl diphosphate => Geranyl diphosphate + Diphosphate  (cytosol)
   Genes: WP_086891050 or WP_086892103

3. Geranyltranstransferase (GRTT), EC 2.5.1.10
   Geranyl diphosphate + Isopentenyl diphosphate => Farnesyl diphosphate + Diphosphate  (cytosol)
   Genes: WP_086891050 or WP_086891691 or WP_086892103

4. Decaprenyl synthase (DPPS), EC 2.5.1.91
   Farnesyl diphosphate + 7 Isopentenyl diphosphate => 7 Diphosphate + All trans Decaprenyl diphosphate  (cytosol)

5. Octaprenyl pyrophosphate synthase (OCTDPS), EC 2.5.1.90
   Farnesyl diphosphate + 5 Isopentenyl diphosphate + H+ => All-trans-Octaprenyl diphosphate + 5 Diphosphate  (cytosol)
   Genes: WP_086892103

6. Isopentenyl-diphosphate D-isomerase (IPDDI), EC 5.3.3.2
   Isopentenyl diphosphate <=> Dimethylallyl diphosphate  (cytosol)
   Genes: WP_086890923

7. 1-deoxy-D-xylulose 5-phosphate synthase (DXPS), EC 2.2.1.7
   Glyceraldehyde 3-phosphate + H+ + Pyruvate => CO2 + 1-deoxy-D-xylulose 5-phosphate  (cytosol)
   Genes: WP_086891266

8. 1-deoxy-D-xylulose reductoisomerase (DXPRIi), EC 1.1.1.267
   1-deoxy-D-xylulose 5-phosphate + H+ + NADPH => 2-C-methyl-D-erythritol 4-phosphate + NADP+  (cytosol)
   Genes: WP_086891160

9. 2-C-methyl-D-erythritol 4-phosphate cytidylyltransferase (MEPCT), EC 2.7.7.60
   2-C-methyl-D-erythritol 4-phosphate + CTP + H+ => 4-(cytidine 5'-diphospho)-2-C-methyl-D-erythritol + Diphosphate  (cytosol)
   Genes: WP_086890718

10. 4-(cytidine 5'-diphospho)-2-C-methyl-D-erythritol kinase (CDPMEK), EC 2.7.1.148
   4-(cytidine 5'-diphospho)-2-C-methyl-D-erythritol + ATP => 2-phospho-4-(cytidine 5'-diphospho)-2-C-methyl-D-erythritol + ADP + H+  (cytosol)
   Genes: WP_086891735

11. 2-C-methyl-D-erythritol 2,4-cyclodiphosphate synthase (MECDPS), EC 4.6.1.12
   2-phospho-4-(cytidine 5'-diphospho)-2-C-methyl-D-erythritol => 2-C-methyl-D-erythritol 2,4-cyclodiphosphate + CMP  (cytosol)
   Genes: WP_086890719

12. Acetyl-CoA C-acetyltransferase (ACACT1r), EC 2.3.1.9
   2 Acetyl-CoA <=> Acetoacetyl-CoA + CoA  (cytosol)
   Genes: WP_086890533 or WP_086890755 or WP_086891914

13. 3-ketoacyl-CoA thiolase (KAT1), EC 2.3.1.9
   Acetoacetyl-CoA + CoA => 2 Acetyl-CoA  (cytosol)
   Genes: WP_086890755